Lactotetraosylceramides (cpd27395) in ModelSEED biochemistry

formula C45H79N2O23R, charge 0; SMILES *C(=O)N[C@@H](CO[C@@H]1O[C@H](CO)[C@@H](O[C@@H]2O[C@H](CO)[C@H](O)[C@H](O[C@@H]3O[C@H](CO)[C@@H](O[C@@H]4O[C@H](CO)[C@H](O)[C@H](O)[C@H]4O)[C@H](O)[C@H]3NC(C)=O)[C@H]2O)[C@H](O)[C@H]1O)[C@H](O)/C=C/CCCCCCCCCCCCC

MetaCyc Lactotetraosylceramides

Formed in:
- UDP-galactose + Ceramidetrihexoside <=> UDP + H+ + Lactotetraosylceramides (rxn22636, EC 2.4.1.-)
Consumed in:
- UDP-N-acetylglucosamine + Lactotetraosylceramides <=> UDP + H+ + N-ACETYL-D-GLUCOSAMINYL-13-BETA-D-GALAC (rxn17537, EC 2.4.1.163)
- UDP-N-acetylglucosamine + Lactotetraosylceramides <=> UDP + H+ + N-ACETYL-D-GLUCOSAMINYL-ETCETERA-GLUCOSY (rxn17538, EC 2.4.1.164)
- CMP-N-acetylneuraminate + Lactotetraosylceramides <=> CMP + H+ + ACETYLNEURAMINYL-23-BETA-D-GALACTOSYL-ET (rxn17629, EC 2.4.99.10)
- GUANOSINE_DIPHOSPHATE_FUCOSE + Lactotetraosylceramides <=> GDP + H+ + III2-a-Fucosyllactotetraosylceramides (rxn19748, EC 2.4.1.69)